L-threonine degradation via oxydo-reductase pathway in Shewanella sp. (strain MR-7)

Class: Amino-acid degradation

Sub-pathway: glycine from L-threonine
Step 1 of 2: L-threonine 3-dehydrogenase, gene tdh (Shewmr7_3993), UniProt Q0HPI5, EC 1.1.1.103
  L-threonine + NAD(+) = (2S)-2-amino-3-oxobutanoate + NADH + H(+) [RHEA:13161]
  Cofactors: Zn(2+)
  Location: Cytoplasm
  Evidence for the pathway: by sequence model
